SynGO synapse annotation of Rplp1
GO-CAM causal activity model. Organism: Mus musculus.
Rationale: Suppl. Table S1 row 3406. Experimental description: "In-depth protein profiling of the postsynaptic density from mouse hippocampus using data-independent acquisition proteomics."

Annotated activities:
1. activity of Rplp1 [PMID 25211037]
   occurs in: synapse (part of hippocampal formation) [PMID 25211037]

Gene products: Rplp1